MNXR164938: reaction in the MetaNetX namespace

Reaction: formaldehyde + CO2 + Protein-L-arginine + succinate = 2-oxoglutarate + N(omega)-methyl-L-arginine residue + O2
Not balanced or not checked.
Compounds:
- formaldehyde (MNXM1364673; chebi:16842), CH2O, charge 0, SMILES [H]C([H])=O
- CO2 (MNXM13; chebi:16526), CO2, charge 0, SMILES O=C=O
- Protein-L-arginine (MNXM146517; keggC:C00613), C7H13N5O2*2, charge 0, SMILES [*]NC(=O)[C@H](CCCNC(=N)N)NC([*])=O
- succinate (MNXM25; chebi:30031), C4H4O4, charge -2, SMILES O=C([O-])CCC(=O)[O-]
- 2-oxoglutarate (MNXM1368744; chebi:16810), C5H4O5, charge -2, SMILES O=C([O-])CCC(=O)C(=O)[O-]
- N(omega)-methyl-L-arginine residue (MNXM727827; chebi:65280), C7H15N4O*2, charge 1, SMILES [*]N[C@@H](CCCNC(=[NH2+])NC)C([*])=O
- O2 (MNXM735438; chebi:15379), O2, charge 0, SMILES O=O

The same reaction in each source database:
- MetaCyc RXN-20592: a [protein]-Nomega-methyl-L-arginine + dioxygen + 2-oxoglutarate => a [protein]-L-arginine + succinate + CO2 + formaldehyde
